Type: protein family
Organism: Homo sapiens

Targets:
[this protein family] up-regulates CDC25C by binding. PMID 14592972
[this protein family] up-regulates the activity of CASP2 by dephosphorylation at Ser164. PMID 19531356
[this protein family] up-regulates CCND3 by dephosphorylation at Thr283. PMID 16331257
[this protein family] up-regulates CDK9 by dephosphorylation at Ser175. PMID 21533037
[this protein family] up-regulates the activity of CFTR by dephosphorylation. PMID 21317537
[this protein family] up-regulates the activity of GSK3B by dephosphorylation at Ser9. PMID 26088133
[this protein family] up-regulates IKZF1 by dephosphorylation. PMID 21750978
[this protein family] stabilizes MDM2 by dephosphorylation at Ser370. PMID 23277204
[this protein family] up-regulates the activity of NOS3 by dephosphorylation at Thr495. PMID 19036824
[this protein family] up-regulates the activity of SLC4A4 by dephosphorylation. PMID 21317537
[this protein family] down-regulates the activity of AKT (protein family) by dephosphorylation. PMID 14633703
[this protein family] down-regulates the activity of AKT1 by dephosphorylation at Ser473. PMID 14633703
[this protein family] down-regulates AURKA by dephosphorylation. PMID 11551964
[this protein family] down-regulates the activity of AXIN1 by dephosphorylation at Ser217. PMID 17318175
[this protein family] down-regulates the activity of CAD by dephosphorylation at Ser1406. PMID 4092695
[this protein family] down-regulates ERK1/2 (protein family) by dephosphorylation. PMID 12840032
[this protein family] down-regulates Gbeta (protein family) by dephosphorylation. PMID 12840032
[this protein family] down-regulates MAPK1 by dephosphorylation. PMID 12840032
[this protein family] down-regulates MAPK3 by dephosphorylation. PMID 12840032
[this protein family] down-regulates NEK2 by dephosphorylation. PMID 17283141
[this protein family] down-regulates the activity of PYG (protein family) by dephosphorylation. PMID 22225877
[this protein family] down-regulates the activity of PYGL by dephosphorylation at Ser15. PMID 22225877
[this protein family] down-regulates the activity of PYGM by dephosphorylation at Ser15. PMID 22225877
[this protein family] down-regulates the activity of SP1 by dephosphorylation. PMID 12684058
[this protein family] down-regulates the activity of SP3 by dephosphorylation. PMID 12684058
[this protein family] down-regulates the activity of TP53 by dephosphorylation at Ser15. PMID 16501611
[this protein family] acts, with unknown effect, on AHCYL1 by dephosphorylation at Ser68. PMID 17635105

Regulator: PP1
Identifier: SIGNOR-PF54
Members: PPP1CC, PPP1CA, PPP1CB